One subsystem of iJN746, a genome-scale metabolic model of Pseudomonas putida KT2440: 1 reaction and 1 gene.

1. UDP-N-acetylmuramoyl-L-alanine synthetase, EC 6.3.2.8
   L-Alanine + ATP + UDP-N-acetylmuramate => ADP + H+ + Phosphate + UDP-N-acetylmuramoyl-L-alanine  (cytosol)
   Genes: murC [PP_1338]

Subsystem: Glutamate metabolism